Molybdopterin biosynthesis in Macrococcoides caseolyticum (strain JCSC5402) (Macrococcus caseolyticus)

Class: Cofactor biosynthesis

Member: Cyclic pyranopterin monophosphate synthase, gene moaC (MCCL_0147), UniProt B9E9E3, EC 4.6.1.17
  (8S)-3',8-cyclo-7,8-dihydroguanosine 5'-triphosphate = cyclic pyranopterin phosphate + diphosphate [RHEA:49580]
  Function: Catalyzes the conversion of (8S)-3',8-cyclo-7,8-dihydroguanosine 5'-triphosphate to cyclic pyranopterin monophosphate (cPMP).
  Evidence for the pathway: by sequence model
